# ATP-binding cassette, subfamily B, bacterial IrtB/YbtQ
KEGG ortholog K14699
Symbol: irtB, ybtQ
EC: 7.-.-.-

## Pathways
* ABC transporters (map02010)

## Functional classification
* KEGG Orthology (KO) > Brite Hierarchies > Protein families: signaling and cellular processes > Transporters
* Transporters > ABC transporters, eukaryotic type > ABCB (MDR/TAP) subfamily > ABCB-BAC subgroup

## Genes in model organisms
* Mycobacterium tuberculosis H37Rv: irtB

## Cross-references
* COG: COG1132
* TC: 3.A.1.21.1 3.A.1.21.2

## References
* Rodriguez GM and Smith I. Identification of an ABC transporter required for iron acquisition and virulence in Mycobacterium tuberculosis. J Bacteriol 188:424-30 (2006) doi:10.1128/JB.188.2.424-430.2006
* Ryndak MB et al. The Mycobacterium tuberculosis high-affinity iron importer, IrtA, contains an FAD-binding domain. J Bacteriol 192:861-9 (2010) doi:10.1128/JB.00223-09
* Fetherston JD et al. YbtP and YbtQ: two ABC transporters required for iron uptake in Yersinia pestis. Mol Microbiol 32:289-99 (1999) doi:10.1046/j.1365-2958.1999.01348.x
